SPIKE map: MAPK signaling (part 1 of 3)

Organism: Homo sapiens

When extracellular growth factors, ligands or cytokines bind to cell-surface receptors, conformational changes occur in these receptors altering the intracellular signaling potential of these proteins. Some of these changes may lead to the activation of Ras. Ras is a master regulator of intracellular signaling cascades and it promotes the activation of MAPK (mitogen-activated protein kinase) cascades. MAPK cascades are triple kinase pathways that include a MKKK (MAPK kinase kinase), a MKK (MAPK kinase) and a terminal MAPK A well characterized MKKK is Raf-1, that binds directly to activated GTP-bound Ras. Raf-1 binding to Ras results in post-translational modifications of Raf-1, ultimately leading to full kinase activation. Once fully activated, Raf-1 phosphorylates and activates MKK1 or MKK2 that posphorylates ERK (ERK = extracellular signal regulated kinase). The other two major MAPK cascades (besides the Raf–MKK–ERK mentioned above), are those of the Rac-MEKK-JNK (JNK = c-Jun N-terminal kinase) and Rac-MEKK-p38 MAPK Additional Important stimuli that can activate JNK and p38 MAPK cascades are cell ‘stress’ due to the accumulation of ROS (reactive oxygen species), hyperosmolarity, genotoxicity or dysfunction of the endoplasmic reticulum. Binding of apoptosis-triggering ligands like FASLG and TNF might also activated the MAPK cascade through different MKKKs. Fully activated ERK, JNK and p38 MAPK has a variety of substrates at the plasma membrane, in the cytosol and in the nucleus that regulate important aspects of cell physiology.

Compartments: SPIKE_cell

Species
- Active_JUN: GeneID 3725
- Active_STAT3: GeneID 6774
- Active_CHUK: GeneID 1147
- Active_ELK4: GeneID 2005
- Active_ELK1: GeneID 2002
- Active_TNF: GeneID 7124
- Active_JUND: GeneID 3727
- Active_MTOR: GeneID 2475
- Active_MAP2K4: GeneID 6416
- Active_RHOA: GeneID 387
- Active_ATF2: GeneID 1386
- Active_EIF4EBP1: GeneID 1978
- Active_MAP3K5: GeneID 4217
- Active_RAC2: GeneID 5880
- Active_PPM1D: GeneID 8493
- Active_MAP2K2: GeneID 5605
- Active_MAP2K3: GeneID 5606
- Active_RAC3: GeneID 5881
- Active_MAP3K1: GeneID 4214
- Active_MAP3K3: GeneID 4215
- Active_MAP3K4: GeneID 4216
- Active_MAP2K1: GeneID 5604
- Active_HIF1A: GeneID 3091
- Active_MAP2K7: GeneID 5609
- Active_PDPK1: GeneID 5170
- Active_IKBKB: GeneID 3551
- Active_MAP2K5: GeneID 5607
- Active_IL1A: GeneID 3552
- Active_MAP2K6: GeneID 5608
- Active_MAP3K7: GeneID 6885
- Active_AKT1: GeneID 207
- Active_TNFRSF1A: GeneID 7132
- Active_DAXX: GeneID 1616
- Active_GRB2: GeneID 2885
- Active_MAPK7: GeneID 5598
- Active_RAC1: GeneID 5879
- Active_NFKBIA: GeneID 4792
- Active_SOS1: GeneID 6654
- Active_MYC: GeneID 4609
- Active_MAPK1: GeneID 5594
- Active_MAPK8: GeneID 5599
- Active_EGFR: GeneID 1956
- Active_GSK3B: GeneID 2932
- Active_EGF: GeneID 1950
- Active_TARBP2: GeneID 6895
- Active_DUSP1: GeneID 1843
- Active_TRAF6: GeneID 7189
- Active_TRAF2: GeneID 7186
- Active_DDIT3: GeneID 1649
- Active_TAB2: GeneID 23118
- Active_IL1R1: GeneID 3554
- Active_TRADD: GeneID 8717
- Active_MADD: GeneID 8567
- Active_PTEN: GeneID 5728
- Active_TP53: GeneID 7157
- Active_FAS: GeneID 355
- Active_NR4A1: GeneID 3164
- Active_FASLG: GeneID 356
- Active_TAB1: GeneID 10454
- Active_MAP3K2: GeneID 10746
- Active_CDC42: GeneID 998
- Active_AKT2: GeneID 208
- Active_AKT3: GeneID 10000
- Active_ARAF: GeneID 369
- Active_BRAF: GeneID 673
- Active_RAF1: GeneID 5894
- Active_MAP3K9: GeneID 4293
- Active_MAP3K12: GeneID 7786
- Active_MAP3K10: GeneID 4294
- Active_MAP3K11: GeneID 4296
- Active_MAPK11: GeneID 5600
- Active_MAPK12: GeneID 6300
- Active_MAPK13: GeneID 5603
- Active_MAPK14: GeneID 1432
- Active_MAPK3: GeneID 5595
- Active_MAPK4: GeneID 5596
- Active_MAPK6: GeneID 5597
- Active_JUNB: GeneID 3726
- Active_TGFB2: GeneID 7042
- Active_TGFB1: GeneID 7040
- Active_TGFB3: GeneID 7043
- Active_PDGFD: GeneID 80310
- Active_PDGFB: GeneID 5155
- Active_PDGFA: GeneID 5154
- Active_PDGFC: GeneID 56034
- Active_IRAK2: GeneID 3656
- Active_IRAK1: GeneID 3654
- Active_IRAK3: GeneID 11213
- Active_IRAK4: GeneID 51135
- Active_ACVR1B: GeneID 91
- Active_TGFBR1: GeneID 7046
- Active_TGFBR3: GeneID 7049
- Active_ACVR1: GeneID 90
- Active_ACVR1C: GeneID 130399
- Active_TGFBR2: GeneID 7048
- Active_FGF6: GeneID 2251
- Active_FGF3: GeneID 2248
- Active_FGF5: GeneID 2250
- Active_FGF2: GeneID 2247
- Active_FGF1: GeneID 2246
- Active_FGF4: GeneID 2249
- Active_FGF20: GeneID 26281
- Active_FGF10: GeneID 2255
- Active_NTRK2: GeneID 4915
- Active_NTRK1: GeneID 4914
- Active_NTRK3: GeneID 4916
- Active_FGFR1: GeneID 2260
- Active_FGFR4: GeneID 2264
- Active_FGFR2: GeneID 2263
- Active_FGFR3: GeneID 2261
- Active_RHOD: GeneID 29984
- Active_RHOU: GeneID 58480
- Active_RHOV: GeneID 171177
- Active_RHOC: GeneID 389
- Active_RHOJ: GeneID 57381
- Active_RHOT2: GeneID 89941
- Active_RHOB: GeneID 388
- Active_RND2: GeneID 8153
- Active_RHOG: GeneID 391
- Active_RND1: GeneID 27289
- Active_RND3: GeneID 390
- Active_RHOQ: GeneID 23433
- Active_RHOF: GeneID 54509
- Active_PAK7: GeneID 57144
- Active_PAK4: GeneID 10298
- Active_PAK1: GeneID 5058
- Active_PAK2: GeneID 5062
- Active_PAK6: GeneID 56924
- Active_PAK3: GeneID 5063
- Active_NGF: GeneID 4803
- Active_NTF3: GeneID 4908
- Active_NTF4: GeneID 4909
- Active_BDNF: GeneID 627
- Active_MAPK9: GeneID 5601
- Active_MAPK10: GeneID 5602
- Active_MAPK8IP1: GeneID 9479
- Active_MAPK8IP2: GeneID 23542
- Phosphatidylinositol-4,5-bisphosphate: symbol PI_45_P2
- Phosphatidylinositol-3,4,5-trisphosphate: symbol PIP3
- Active_GDP_Ras: symbol Active_GDP_Ras
- Active_Nuclear factor kappa-B: symbol Active_NFkB
- Active_platelet-derived growth factor receptor: symbol Active_PDGFR
- Active_Class I phosphoinositide-3-kinase: symbol Active_PI3K
- Active_AP-1 Subtype II: cJun:ATF2: symbol Active_AP_1_II; GeneID 3725
- Active_Tuberous sclerosis complex1-2 complex: symbol Active_TSC1_TSC2
- Active_GTP_Ras: symbol Active_GTP_Ras
- Akt: GeneID 207; GeneID 208; GeneID 10000
- RAF: GeneID 369; GeneID 673; GeneID 5894
- MEK: GeneID 5604; GeneID 5605
- mixed-lineage kinase: symbol MLKs; GeneID 4293; GeneID 7786; GeneID 4294; GeneID 4296
- MAP2K4/MAP2K7: symbol MKK4_7; GeneID 5609; GeneID 6416
- MAP2K3/MAP2K6: symbol MKK3_6; GeneID 5606; GeneID 5608
- p38 MAPK: symbol p38; GeneID 5600; GeneID 6300; GeneID 5603; GeneID 1432
- ERK - MAPKs: symbol ERK; GeneID 5594; GeneID 5595; GeneID 5596; GeneID 5597; GeneID 5598
- JUN: GeneID 3725; GeneID 3726; GeneID 3727
- transforming growth factor-beta: symbol TGF_beta; GeneID 7042; GeneID 7040; GeneID 7043
- platelet-derived growth factors: symbol PDGF; GeneID 80310; GeneID 5155; GeneID 5154; GeneID 56034
- interleukin-1 receptor-associated kinases: symbol IRAKs; GeneID 3656; GeneID 3654; GeneID 11213; GeneID 51135
- transforming growth factor beta receptors: symbol TGFbR; GeneID 91; GeneID 7046; GeneID 7049; GeneID 90; GeneID 130399; GeneID 7048
- fibroblast growth factors: symbol FGF; GeneID 2251; GeneID 2248; GeneID 2250; GeneID 2247; GeneID 2246; GeneID 2249; GeneID 26281; GeneID 2255
- neurotrophic tyrosine kinase receptor: symbol TrkA_B; GeneID 4915; GeneID 4914; GeneID 4916
- fibroblast growth factor receptors: symbol FGFR; GeneID 2260; GeneID 2264; GeneID 2263; GeneID 2261
- Rho_GTPases: GeneID 387; GeneID 5881; GeneID 5880; GeneID 998; GeneID 5879; GeneID 29984; GeneID 58480; GeneID 171177
- p21-activated kinases: symbol PAK; GeneID 57144; GeneID 10298; GeneID 5058; GeneID 5062; GeneID 56924; GeneID 5063
- nerve growth factors: symbol NGFs; GeneID 4803; GeneID 4908; GeneID 4909; GeneID 627
- JNK1-3: symbol JNK; GeneID 5599; GeneID 5601; GeneID 5602
- JNK Interacting Proteins: symbol JIP; GeneID 9479; GeneID 23542
- NonActive_MAP2K7: GeneID 5609
- NonActive_Class I phosphoinositide-3-kinase: symbol NonActive_PI3K
- NonActive_FAS: GeneID 355
- NonActive_MAP2K6: GeneID 5608
- NonActive_MAP2K4: GeneID 6416
- NonActive_MAP3K1: GeneID 4214
- NonActive_TRADD: GeneID 8717
- NonActive_NR4A1: GeneID 3164
- NonActive_NFKBIA: GeneID 4792
- NonActive_TRAF2: GeneID 7186
- NonActive_TNFRSF1A: GeneID 7132
- NonActive_GRB2: GeneID 2885
- NonActive_TAB2: GeneID 23118
- NonActive_MAP3K7: GeneID 6885
- NonActive_GDP_Ras: symbol NonActive_GDP_Ras
- NonActive_GTP_Ras: symbol NonActive_GTP_Ras
- NonActive_MAP2K5: GeneID 5607
- NonActive_MAPK7: GeneID 5598
- NonActive_Nuclear factor kappa-B: symbol NonActive_NFkB
- NonActive_EIF4EBP1: GeneID 1978
- NonActive_MAP3K5: GeneID 4217
- NonActive_DAXX: GeneID 1616
- NonActive_CHUK: GeneID 1147
- NonActive_MTOR: GeneID 2475
- NonActive_EGFR: GeneID 1956
- NonActive_SOS1: GeneID 6654
- NonActive_PDPK1: GeneID 5170
- NonActive_IL1R1: GeneID 3554
- NonActive_ELK4: GeneID 2005
- NonActive_HIF1A: GeneID 3091
- NonActive_MAPK1: GeneID 5594
- NonActive_MAPK3: GeneID 5595
- NonActive_MAPK4: GeneID 5596
- NonActive_MAPK6: GeneID 5597
- NonActive_MAP2K3: GeneID 5606
- NonActive_MAPK11: GeneID 5600
- NonActive_MAPK12: GeneID 6300
- NonActive_MAPK13: GeneID 5603
- NonActive_MAPK14: GeneID 1432
- NonActive_TP53: GeneID 7157
- NonActive_MYC: GeneID 4609
- NonActive_Tuberous sclerosis complex1-2 complex: symbol NonActive_TSC1_TSC2
- NonActive_MAP2K1: GeneID 5604
- NonActive_ARAF: GeneID 369
- NonActive_BRAF: GeneID 673
- NonActive_RAF1: GeneID 5894
- NonActive_AKT1: GeneID 207
- NonActive_AKT2: GeneID 208
- NonActive_AKT3: GeneID 10000
- NonActive_MADD: GeneID 8567
- NonActive_ATF2: GeneID 1386
- NonActive_TARBP2: GeneID 6895
- NonActive_ELK1: GeneID 2002
- NonActive_JUN: GeneID 3725
- NonActive_MAPK8: GeneID 5599
- NonActive_MAPK9: GeneID 5601
- NonActive_MAPK10: GeneID 5602
- NonActive_TRAF6: GeneID 7189
- NonActive_IRAK2: GeneID 3656
- NonActive_IRAK1: GeneID 3654
- NonActive_IRAK3: GeneID 11213
- NonActive_IRAK4: GeneID 51135
- NonActive_platelet-derived growth factor receptor: symbol NonActive_PDGFR
- NonActive_DDIT3: GeneID 1649
- NonActive_FGFR1: GeneID 2260
- NonActive_FGFR4: GeneID 2264
- NonActive_FGFR2: GeneID 2263
- NonActive_FGFR3: GeneID 2261
- NonActive_MAP2K2: GeneID 5605
- NonActive_PAK7: GeneID 57144
- NonActive_PAK4: GeneID 10298
- NonActive_PAK1: GeneID 5058
- NonActive_PAK2: GeneID 5062
- NonActive_PAK6: GeneID 56924
- NonActive_PAK3: GeneID 5063
- NonActive_NTRK2: GeneID 4915
- NonActive_NTRK1: GeneID 4914
- NonActive_NTRK3: GeneID 4916
- NonActive_ACVR1B: GeneID 91
- NonActive_TGFBR1: GeneID 7046
- NonActive_TGFBR3: GeneID 7049
- NonActive_ACVR1: GeneID 90
- NonActive_ACVR1C: GeneID 130399
- NonActive_TGFBR2: GeneID 7048
- mRNA_MAP2K5: GeneID 5607

Reactions
1. _containment: (nothing) => Active_GDP_Ras
2. Nuclear factor kappa-B_containment: (nothing) => Active_Nuclear factor kappa-B
3. platelet-derived growth factor receptor_containment: (nothing) => Active_platelet-derived growth factor receptor
4. Class I phosphoinositide-3-kinase_containment: (nothing) => Active_Class I phosphoinositide-3-kinase
5. AP-1 Subtype II: cJun:ATF2_containment: Active_JUN <=> Active_AP-1 Subtype II: cJun:ATF2
6. Tuberous sclerosis complex1-2 complex_containment: (nothing) => Active_Tuberous sclerosis complex1-2 complex
7. _containment: (nothing) => Active_GTP_Ras
8. Regulation_of_MAP3K2_on_MAP2K7_using_Phosphorylation (phosphorylation): NonActive_MAP2K7 => Active_MAP2K7
   catalyst: Active_MAP3K2
9. Regulation_of_PTEN_on_PI3K_using_Physical Interaction (conformational transition): NonActive_Class I phosphoinositide-3-kinase => Active_Class I phosphoinositide-3-kinase
   inhibitor: Active_PTEN
10. Regulation_of_FASLG_on_FAS_using_Physical Interaction (conformational transition): NonActive_FAS => Active_FAS
   catalyst: Active_FASLG
11. Regulation_of_MAP3K4_on_MAP2K6_using_Phosphorylation (phosphorylation): NonActive_MAP2K6 => Active_MAP2K6
   catalyst: Active_MAP3K4
12. Regulation_of_MAP3K4_on_MAP2K4_using_Phosphorylation (phosphorylation): NonActive_MAP2K4 => Active_MAP2K4
   catalyst: Active_MAP3K4
13. Regulation_of_PI(4,5)P2_on_PIP3_using_Other: Phosphatidylinositol-3,4,5-trisphosphate => Phosphatidylinositol-3,4,5-trisphosphate
   catalyst: Phosphatidylinositol-4,5-bisphosphate
14. Regulation_of_GSK3B_on_MAP3K1_using_Physical Interaction (conformational transition): NonActive_MAP3K1 => Active_MAP3K1
   catalyst: Active_GSK3B
15. Regulation_of_TNFRSF1A_on_TRADD_using_Physical Interaction (conformational transition): NonActive_TRADD => Active_TRADD
   catalyst: Active_TNFRSF1A
16. Regulation_of_MAPK7_on_NR4A1_using_Phosphorylation (phosphorylation): NonActive_NR4A1 => Active_NR4A1
   catalyst: Active_MAPK7
17. Regulation_of_IKBKB_on_NFKBIA_using_Phosphorylation (phosphorylation): NonActive_NFKBIA => Active_NFKBIA
   inhibitor: Active_IKBKB
18. Regulation_of_TRADD_on_TRAF2_using_Physical Interaction (conformational transition): NonActive_TRAF2 => Active_TRAF2
   catalyst: Active_TRADD
19. Regulation_of_TNF_on_TNFRSF1A_using_Physical Interaction (conformational transition): NonActive_TNFRSF1A => Active_TNFRSF1A
   catalyst: Active_TNF
20. Regulation_of_EGFR_on_GRB2_using_Physical Interaction (conformational transition): NonActive_GRB2 => Active_GRB2
   catalyst: Active_EGFR
21. Regulation_of_AKT1_on_NR4A1_using_Phosphorylation (phosphorylation): NonActive_NR4A1 => Active_NR4A1
   inhibitor: Active_AKT1
22. Regulation_of_TRAF6_on_TAB2_using_Physical Interaction (conformational transition): NonActive_TAB2 => Active_TAB2
   catalyst: Active_TRAF6
23. Regulation_of_TAB1_on_MAP3K7_using_Physical Interaction (conformational transition): NonActive_MAP3K7 => Active_MAP3K7
   catalyst: Active_TAB1
24. Regulation_of_GTP-Ras_on_GDP-Ras_using_Other: NonActive_GDP_Ras => Active_GDP_Ras
   catalyst: Active_GTP_Ras
25. Regulation_of_GDP-Ras_on_GTP-Ras_using_Other: NonActive_GTP_Ras => Active_GTP_Ras
   catalyst: Active_GDP_Ras
26. Regulation_of_MAP3K2_on_MAP2K5_using_Phosphorylation (phosphorylation): NonActive_MAP2K5 => Active_MAP2K5
   catalyst: Active_MAP3K2
27. Regulation_of_CHUK_on_NFKBIA_using_Phosphorylation (phosphorylation): NonActive_NFKBIA => Active_NFKBIA
   inhibitor: Active_CHUK
28. Regulation_of_MAP2K5_on_MAPK7_using_Phosphorylation (phosphorylation): NonActive_MAPK7 => Active_MAPK7
   catalyst: Active_MAP2K5
29. Regulation_of_MAP3K3_on_MAP2K5_using_Phosphorylation (phosphorylation): NonActive_MAP2K5 => Active_MAP2K5
   catalyst: Active_MAP3K3
30. Regulation_of_TAB2_on_MAP3K7_using_Physical Interaction (conformational transition): NonActive_MAP3K7 => Active_MAP3K7
   catalyst: Active_TAB2
31. Regulation_of_NFKBIA_on_NFkB_using_Physical Interaction (conformational transition): NonActive_Nuclear factor kappa-B => Active_Nuclear factor kappa-B
   inhibitor: Active_NFKBIA
32. Regulation_of_MTOR_on_EIF4EBP1_using_Phosphorylation (phosphorylation): NonActive_EIF4EBP1 => Active_EIF4EBP1
   inhibitor: Active_MTOR
33. Regulation_of_DAXX_on_MAP3K5_using_Physical Interaction (conformational transition): NonActive_MAP3K5 => Active_MAP3K5
   catalyst: Active_DAXX
34. Regulation_of_FAS_on_DAXX_using_Physical Interaction (conformational transition): NonActive_DAXX => Active_DAXX
   catalyst: Active_FAS
35. Regulation_of_MAP3K2_on_CHUK_using_Phosphorylation (phosphorylation): NonActive_CHUK => Active_CHUK
   catalyst: Active_MAP3K2
36. Regulation_of_MAPK1_on_NR4A1_using_Phosphorylation (phosphorylation): NonActive_NR4A1 => Active_NR4A1
   inhibitor: Active_MAPK1
37. Regulation_of_TSC1-TSC2_on_MTOR_using_Other: NonActive_MTOR => Active_MTOR
   inhibitor: Active_Tuberous sclerosis complex1-2 complex
38. Regulation_of_EGF_on_EGFR_using_Physical Interaction (conformational transition): NonActive_EGFR => Active_EGFR
   catalyst: Active_EGF
39. Regulation_of_TRAF2_on_MAP3K5_using_Physical Interaction (conformational transition): NonActive_MAP3K5 => Active_MAP3K5
   catalyst: Active_TRAF2
40. Regulation_of_GRB2_on_SOS1_using_N/A: NonActive_SOS1 => Active_SOS1
   catalyst: Active_GRB2
41. Regulation_of_PIP3_on_PDPK1_using_Other: NonActive_PDPK1 => Active_PDPK1
   catalyst: Phosphatidylinositol-3,4,5-trisphosphate
42. Regulation_of_IL1A_on_IL1R1_using_Physical Interaction (conformational transition): NonActive_IL1R1 => Active_IL1R1
   catalyst: Active_IL1A
43. Regulation_of_PDGFR_on_GRB2_using_Physical Interaction (conformational transition): NonActive_GRB2 => Active_GRB2
   catalyst: Active_platelet-derived growth factor receptor
44. Regulation_of_MAPK8_on_ELK4_using_Phosphorylation (phosphorylation): NonActive_ELK4 => Active_ELK4
   catalyst: Active_MAPK8
45. Regulation_of_MAPK7_on_ELK4_using_Phosphorylation (phosphorylation): NonActive_ELK4 => Active_ELK4
   catalyst: Active_MAPK7
46. Regulation_of_MAPK1_on_HIF1A_using_Phosphorylation (phosphorylation): NonActive_HIF1A => Active_HIF1A
   catalyst: Active_MAPK1
47. Regulation_of_MAPK3_on_HIF1A_using_Phosphorylation (phosphorylation): NonActive_HIF1A => Active_HIF1A
   catalyst: Active_MAPK3
48. Regulation_of_MAPK4_on_HIF1A_using_Phosphorylation (phosphorylation): NonActive_HIF1A => Active_HIF1A
   catalyst: Active_MAPK4
49. Regulation_of_MAPK6_on_HIF1A_using_Phosphorylation (phosphorylation): NonActive_HIF1A => Active_HIF1A
   catalyst: Active_MAPK6
50. Regulation_of_MAPK7_on_HIF1A_using_Phosphorylation (phosphorylation): NonActive_HIF1A => Active_HIF1A
   catalyst: Active_MAPK7
51. Regulation_of_DUSP1_on_MAPK1_using_Dephosphorylation (dephosphorylation): NonActive_MAPK1 => Active_MAPK1
   inhibitor: Active_DUSP1
52. Regulation_of_DUSP1_on_MAPK3_using_Dephosphorylation (dephosphorylation): NonActive_MAPK3 => Active_MAPK3
   inhibitor: Active_DUSP1
53. Regulation_of_DUSP1_on_MAPK4_using_Dephosphorylation (dephosphorylation): NonActive_MAPK4 => Active_MAPK4
   inhibitor: Active_DUSP1
54. Regulation_of_DUSP1_on_MAPK6_using_Dephosphorylation (dephosphorylation): NonActive_MAPK6 => Active_MAPK6
   inhibitor: Active_DUSP1
55. Regulation_of_DUSP1_on_MAPK7_using_Dephosphorylation (dephosphorylation): NonActive_MAPK7 => Active_MAPK7
   inhibitor: Active_DUSP1
56. Regulation_of_MAP3K5_on_MAP2K3_using_Phosphorylation (phosphorylation): NonActive_MAP2K3 => Active_MAP2K3
   catalyst: Active_MAP3K5
57. Regulation_of_MAP3K5_on_MAP2K6_using_Phosphorylation (phosphorylation): NonActive_MAP2K6 => Active_MAP2K6
   catalyst: Active_MAP3K5
58. Regulation_of_MAP2K3_on_MAPK11_using_Phosphorylation (phosphorylation): NonActive_MAPK11 => Active_MAPK11
   catalyst: Active_MAP2K3
59. Regulation_of_MAP2K3_on_MAPK12_using_Phosphorylation (phosphorylation): NonActive_MAPK12 => Active_MAPK12
   catalyst: Active_MAP2K3
60. Regulation_of_MAP2K3_on_MAPK13_using_Phosphorylation (phosphorylation): NonActive_MAPK13 => Active_MAPK13
   catalyst: Active_MAP2K3
61. Regulation_of_MAP2K3_on_MAPK14_using_Phosphorylation (phosphorylation): NonActive_MAPK14 => Active_MAPK14
   catalyst: Active_MAP2K3
62. Regulation_of_MAP3K5_on_MAP2K7_using_Phosphorylation (phosphorylation): NonActive_MAP2K7 => Active_MAP2K7
   catalyst: Active_MAP3K5
63. Regulation_of_MAP3K5_on_MAP2K4_using_Phosphorylation (phosphorylation): NonActive_MAP2K4 => Active_MAP2K4
   catalyst: Active_MAP3K5
64. Regulation_of_MAP2K4_on_MAPK11_using_Phosphorylation (phosphorylation): NonActive_MAPK11 => Active_MAPK11
   catalyst: Active_MAP2K4
65. Regulation_of_MAP2K4_on_MAPK12_using_Phosphorylation (phosphorylation): NonActive_MAPK12 => Active_MAPK12
   catalyst: Active_MAP2K4
66. Regulation_of_MAP2K4_on_MAPK13_using_Phosphorylation (phosphorylation): NonActive_MAPK13 => Active_MAPK13
   catalyst: Active_MAP2K4
67. Regulation_of_MAP2K4_on_MAPK14_using_Phosphorylation (phosphorylation): NonActive_MAPK14 => Active_MAPK14
   catalyst: Active_MAP2K4
68. Regulation_of_MAP2K6_on_MAPK11_using_Phosphorylation (phosphorylation): NonActive_MAPK11 => Active_MAPK11
   catalyst: Active_MAP2K6
69. Regulation_of_MAP2K6_on_MAPK12_using_Phosphorylation (phosphorylation): NonActive_MAPK12 => Active_MAPK12
   catalyst: Active_MAP2K6
70. Regulation_of_MAP2K6_on_MAPK13_using_Phosphorylation (phosphorylation): NonActive_MAPK13 => Active_MAPK13
   catalyst: Active_MAP2K6
71. Regulation_of_MAP2K6_on_MAPK14_using_Phosphorylation (phosphorylation): NonActive_MAPK14 => Active_MAPK14
   catalyst: Active_MAP2K6
72. Regulation_of_MAPK11_on_TP53_using_Phosphorylation (phosphorylation): NonActive_TP53 => Active_TP53
   catalyst: Active_MAPK11
73. Regulation_of_MAPK12_on_TP53_using_Phosphorylation (phosphorylation): NonActive_TP53 => Active_TP53
   catalyst: Active_MAPK12
74. Regulation_of_MAPK13_on_TP53_using_Phosphorylation (phosphorylation): NonActive_TP53 => Active_TP53
   catalyst: Active_MAPK13
75. Regulation_of_MAPK14_on_TP53_using_Phosphorylation (phosphorylation): NonActive_TP53 => Active_TP53
   catalyst: Active_MAPK14
76. Regulation_of_PPM1D_on_MAPK11_using_Dephosphorylation (dephosphorylation): NonActive_MAPK11 => Active_MAPK11
   inhibitor: Active_PPM1D
77. Regulation_of_PPM1D_on_MAPK12_using_Dephosphorylation (dephosphorylation): NonActive_MAPK12 => Active_MAPK12
   inhibitor: Active_PPM1D
78. Regulation_of_PPM1D_on_MAPK13_using_Dephosphorylation (dephosphorylation): NonActive_MAPK13 => Active_MAPK13
   inhibitor: Active_PPM1D
79. Regulation_of_PPM1D_on_MAPK14_using_Dephosphorylation (dephosphorylation): NonActive_MAPK14 => Active_MAPK14
   inhibitor: Active_PPM1D
80. Regulation_of_MAPK1_on_MYC_using_Phosphorylation (phosphorylation): NonActive_MYC => Active_MYC
   catalyst: Active_MAPK1
81. Regulation_of_MAPK3_on_MYC_using_Phosphorylation (phosphorylation): NonActive_MYC => Active_MYC
   catalyst: Active_MAPK3
82. Regulation_of_MAPK4_on_MYC_using_Phosphorylation (phosphorylation): NonActive_MYC => Active_MYC
   catalyst: Active_MAPK4
83. Regulation_of_MAPK6_on_MYC_using_Phosphorylation (phosphorylation): NonActive_MYC => Active_MYC
   catalyst: Active_MAPK6
84. Regulation_of_MAPK7_on_MYC_using_Phosphorylation (phosphorylation): NonActive_MYC => Active_MYC
   catalyst: Active_MAPK7
85. Regulation_of_AKT1_on_MAP3K1_using_Phosphorylation (phosphorylation): NonActive_MAP3K1 => Active_MAP3K1
   inhibitor: Active_AKT1
86. Regulation_of_AKT2_on_MAP3K1_using_Phosphorylation (phosphorylation): NonActive_MAP3K1 => Active_MAP3K1
   inhibitor: Active_AKT2
87. Regulation_of_AKT3_on_MAP3K1_using_Phosphorylation (phosphorylation): NonActive_MAP3K1 => Active_MAP3K1
   inhibitor: Active_AKT3
88. Regulation_of_AKT1_on_TSC1-TSC2_using_Phosphorylation (phosphorylation): NonActive_Tuberous sclerosis complex1-2 complex => Active_Tuberous sclerosis complex1-2 complex
   inhibitor: Active_AKT1
89. Regulation_of_AKT2_on_TSC1-TSC2_using_Phosphorylation (phosphorylation): NonActive_Tuberous sclerosis complex1-2 complex => Active_Tuberous sclerosis complex1-2 complex
   inhibitor: Active_AKT2
90. Regulation_of_AKT3_on_TSC1-TSC2_using_Phosphorylation (phosphorylation): NonActive_Tuberous sclerosis complex1-2 complex => Active_Tuberous sclerosis complex1-2 complex
   inhibitor: Active_AKT3
91. Regulation_of_MAP3K1_on_MAP2K7_using_Phosphorylation (phosphorylation): NonActive_MAP2K7 => Active_MAP2K7
   catalyst: Active_MAP3K1
92. Regulation_of_MAP3K1_on_MAP2K4_using_Phosphorylation (phosphorylation): NonActive_MAP2K4 => Active_MAP2K4
   catalyst: Active_MAP3K1
93. Regulation_of_DUSP1_on_MAPK11_using_Dephosphorylation (dephosphorylation): NonActive_MAPK11 => Active_MAPK11
   inhibitor: Active_DUSP1
94. Regulation_of_DUSP1_on_MAPK12_using_Dephosphorylation (dephosphorylation): NonActive_MAPK12 => Active_MAPK12
   inhibitor: Active_DUSP1
95. Regulation_of_DUSP1_on_MAPK13_using_Dephosphorylation (dephosphorylation): NonActive_MAPK13 => Active_MAPK13
   inhibitor: Active_DUSP1
96. Regulation_of_DUSP1_on_MAPK14_using_Dephosphorylation (dephosphorylation): NonActive_MAPK14 => Active_MAPK14
   inhibitor: Active_DUSP1
97. Regulation_of_PAK7_on_MAP2K1_using_Phosphorylation (phosphorylation): NonActive_MAP2K1 => Active_MAP2K1
   catalyst: Active_PAK7
98. Regulation_of_PAK4_on_MAP2K1_using_Phosphorylation (phosphorylation): NonActive_MAP2K1 => Active_MAP2K1
   catalyst: Active_PAK4
99. Regulation_of_PAK1_on_MAP2K1_using_Phosphorylation (phosphorylation): NonActive_MAP2K1 => Active_MAP2K1
   catalyst: Active_PAK1